Organism: Homo sapiens

Steps (the source gives no order; links and order are inferred where one step's product is used by another):

1. Transport
Reaction: delta-FOSB [cytoplasm] → delta-FOSB [nucleus]
Leads to: step 2

2. Complex assembly
Reaction: JUND + delta-FOSB → delta-FOSB/JUND
Compartment: nucleus
Where:
  delta-FOSB/JUND = complex of delta-FOSB, JUND
Leads to: step 6, step 3, step 8

3. Gene expression
Product: GLUR2 (GRIA2)
Compartment: cytoplasm
Positive regulators: delta-FOSB/JUND [nucleus]
Leads to: step 4

4. Transport
Reaction: GLUR2 (GRIA2) [cytoplasm] → GLUR2 (GRIA2)
Leads to: step 5

5. Transport
Reaction: calcium [extracellular region] → calcium [cytoplasm]
Enzyme or catalyst: GLUR2 (GRIA2)

6. Gene expression
Product: CDK5
Positive regulators: delta-FOSB/JUND [nucleus]
Leads to: step 7

7.
Reaction: DARPP-32 (PPP1R1B) → DARPP-32 (PPP1R1B) {active}
Enzyme or catalyst: CDK5

8. Gene expression
Product: Dynorphin
Positive regulators: delta-FOSB/JUND [nucleus]

9. Complex assembly
Reaction: Drugs of Abuse + Drug receptor → Drugs of Abuse/Drug receptor
Where:
  Drugs of Abuse = any of amphetamine, phencyclidine, alcohol, beta-cocain, nicotine, morphine
  Drugs of Abuse/Drug receptor = complex of Drugs of Abuse, Drug receptor
Leads to: RNA splicing

Members (5): CDK5, FOSB, GRIA2, JUND, PPP1R1B

These steps make up the pathway: fosb gene expression and drug abuse
BioCarta (as imported by the Pathway Interaction Database) fosbpathway

Outcomes:
- RNA splicing: positive regulators: Drugs of Abuse/Drug receptor